MNXR201003: reaction in the MetaNetX namespace

Reaction: adenosine 3',5'-bisphosphate (MNXM1103458) + 3-O-{6-O-sulfo-N-acetyl-beta-D-glucosaminyl-(1->3)-beta-D-galactosyl-(1->3)-N-acetyl-alpha-D-galactosaminyl}-L-seryl-[protein] (MNXM1563245) = 3'-phosphoadenylyl sulfate (MNXM1104555) + 3-O-{N-acetyl-beta-D-glucosaminyl-(1->3)-beta-D-galactosyl-(1->3)-N-acetyl-alpha-D-galactosaminyl}-L-seryl-[protein] (MNXM1563246)
Not balanced or not checked.
Compounds:
- adenosine 3',5'-bisphosphate (MNXM1103458; chebi:58343), C10H11N5O10P2, charge -4, SMILES NC1=NC=NC2=C1N=CN2[C@@H]1O[C@H](COP(=O)([O-])[O-])[C@@H](OP(=O)([O-])[O-])[C@H]1O
- 3-O-{6-O-sulfo-N-acetyl-beta-D-glucosaminyl-(1->3)-beta-D-galactosyl-(1->3)-N-acetyl-alpha-D-galactosaminyl}-L-seryl-[protein] (MNXM1563245; rheaG:17365)
- 3'-phosphoadenylyl sulfate (MNXM1104555; chebi:58339), C10H11N5O13P2S, charge -4, SMILES NC1=NC=NC2=C1N=CN2[C@@H]1O[C@H](COP(=O)([O-])OS(=O)(=O)[O-])[C@@H](OP(=O)([O-])[O-])[C@H]1O
- 3-O-{N-acetyl-beta-D-glucosaminyl-(1->3)-beta-D-galactosyl-(1->3)-N-acetyl-alpha-D-galactosaminyl}-L-seryl-[protein] (MNXM1563246; rheaG:17366)

The same reaction in each source database:
- Rhea 67860: a 3-O-{N-acetyl-beta-D-glucosaminyl-(1->3)-beta-D-galactosyl-(1->3)-N-acetyl-alpha-D-galactosaminyl}-L-seryl-[protein] + 3'-phosphoadenylyl sulfate = a 3-O-{6-O-sulfo-N-acetyl-beta-D-glucosaminyl-(1->3)-beta-D-galactosyl-(1->3)-N-acetyl-alpha-D-galactosaminyl}-L-seryl-[protein] + adenosine 3',5'-bisphosphate + H(+)
